A biosynthetic gene cluster
Organism: Lactiplantibacillus plantarum LL441 (NCBI taxon 1590)
Biosynthetic class: ribosomal, RiPP (RiPP type Lanthipeptide; peptidases WBB05477.1)
Locus: CP114875.1, positions 97-8041. Evidence linking the locus to the compound: Correlation of genomic and metabolomic data [doi:10.3389/fmicb.2018.01916]
Annotation: completeness unknown, quality questionable.

References: doi:10.3389/fmicb.2018.01916, doi:10.1128/aem.60.6.2158-2163.1994, doi:10.1046/j.1432-1327.1999.00674.x

This cluster makes plantaricin C (MIBiG BGC0003276).

Compounds
- plantaricin C: C123H193N35O37S4, 2880.3179 Da; SMILES C=C1NC(=O)[C@H]2NC(=O)[C@H](CC(C)C)NC(=O)[C@H]3NC(=O)[C@H](CSC2C)NC(=O)[C@@H](NC(=O)[C@H](CC(O)=O)NC(=O)CNC(=O)[C@H](CO)NC(=O)[C@H](CSC[C@H](NC(=O)[C@@H]2CSC(C)[C@H](NC(=O)[C@H](C)NC(=O)[C@H](CC(C)C)NC(=O)[C@H](Cc4c[nH]cn4)NC(=O)[C@H](CC(O)=O)NC(=O)[C@H](CSC3C)NC(=O)[C@H](CCC(O)=O)NC1=O)C(=O)N[C@@H](Cc1c[nH]c3ccccc31)C(=O)N[C@@H](C(C)C)C(=O)N2)C(=O)O)NC(=O)[C@H](CC(=O)N)NC(=O)[C@H](CCCCN)NC(=O)[C@H](CCCCN)NC(=O)[C@@H](NC(=O)[C@H](CCCCN)NC(=O)[C@@H](N)CCCCN)[C@H](O)C)[C@@H](C)CC; bioactivity: Antibiotic (antibacterial); structure evidence: Chemical derivatisation [doi:10.1128/aem.60.6.2158-2163.1994]; NMR [doi:10.1046/j.1432-1327.1999.00674.x]; Chemical derivatisation [doi:10.1046/j.1432-1327.1999.00674.x]